Disease: Mowat-Wilson syndrome
KEGG disease H00908
Category: Congenital malformation

Mowat-Wilson syndrome (MWS) is a multiple congenital anomaly syndrome characterized by a distinct facial phenotype, intellectual deficiency, epilepsy and variable congenital malformations including Hirschsprung disease, genitourinary anomalies, congenital heart defects, agenesis of the corpus callosum and eye anomalies. MWS is caused by heterozygous mutations or deletions of the ZEB2/ZFHX1B gene.

Genes
  ZEB2 (zinc finger E-box binding homeobox 2)

Classification
  Human diseases in ICD-11 classification > 20 Developmental anomalies > Multiple developmental anomalies or syndromes > LD2F  Syndromes with multiple structural anomalies, without predominant body system involvement

Cross-references
  ICD-11: LD2F.1Y
  MeSH: C536990
  OMIM: 235730

References
  Garavelli L and Mainardi PC. Mowat-Wilson syndrome. Orphanet J Rare Dis 2:42 (2007) doi:10.1186/1750-1172-2-42
  Cui S et al. Intrahepatic biliary anomalies in a patient with Mowat-Wilson syndrome uncover a role for the zinc finger homeobox gene zfhx1b in vertebrate biliary development. J Pediatr Gastroenterol Nutr 52:339-44 (2011) doi:10.1097/MPG.0b013e3181ff2e5b
